Adenosylcobalamin biosynthesis in Mycobacterium tuberculosis (strain ATCC 25618 / H37Rv)

Class: Cofactor biosynthesis

Member: Cobalamin biosynthesis protein CobD, gene cobD (Rv2236c), UniProt P9WP93
  Location: Cell membrane; Multi-pass membrane protein
  Function: Converts cobyric acid to cobinamide by the addition of aminopropanol on the F carboxylic group.
Member: Cobyric acid synthase, gene cobQ (Rv0255c), UniProt P9WP95
  Function: Catalyzes amidations at positions B, D, E, and G on adenosylcobyrinic A,C-diamide. NH(2) groups are provided by glutamine, and one molecule of ATP is hydrogenolyzed for each amidation (By similarity).

Sub-pathway: cob(II)yrinate a,c-diamide from precorrin-2 (aerobic route)
Step 1 of 10: Cobalamin biosynthesis protein CobIJ, gene cobIJ (Rv2066), UniProt P9WGB3, EC 2.1.1.130, 2.1.1.131
  precorrin-2 + S-adenosyl-L-methionine = precorrin-3A + S-adenosyl-L-homocysteine + H(+) [RHEA:16841]
  precorrin-3B + S-adenosyl-L-methionine = precorrin-4 + S-adenosyl-L-homocysteine + 3 H(+) [RHEA:12761]
  Function: Methylates precorrin-2 at the C-20 position to produce precorrin-3A.
Step 3 of 10: Cobalamin biosynthesis protein CobIJ, gene cobIJ (Rv2066), UniProt P9WGB3, EC 2.1.1.130, 2.1.1.131
  precorrin-2 + S-adenosyl-L-methionine = precorrin-3A + S-adenosyl-L-homocysteine + H(+) [RHEA:16841]
  precorrin-3B + S-adenosyl-L-methionine = precorrin-4 + S-adenosyl-L-homocysteine + 3 H(+) [RHEA:12761]
Step 4 of 10: Precorrin-4 C(11)-methyltransferase, gene cobM (Rv2071c), UniProt P9WGB1, EC 2.1.1.133
  precorrin-4 + S-adenosyl-L-methionine = precorrin-5 + S-adenosyl-L-homocysteine [RHEA:22012]
  Function: Catalyzes the methylation of C-11 in precorrin-4 to form precorrin-5.
Step 6 of 10: Precorrin-6A reductase, gene cobK (Rv2070c), UniProt P9WP89, EC 1.3.1.54
  precorrin-6B + NADP(+) = precorrin-6A + NADPH + 2 H(+) [RHEA:23408]
  Function: Catalyzes the reduction of the macrocycle of precorrin-6X into precorrin-6Y.
Step 7 of 10: Precorrin-6Y C(5,15)-methyltransferase [decarboxylating], gene cobL (Rv2072c), UniProt P9WGA9, EC 2.1.1.132
  precorrin-6B + 2 S-adenosyl-L-methionine = precorrin-8X + 2 S-adenosyl-L-homocysteine + CO2 + 3 H(+) [RHEA:17477]
  Function: Catalyzes the methylation of both C-5 and C-15 in precorrin-6Y to form precorrin-8X.
Step 8 of 10: Precorrin-8X methylmutase, gene cobH (Rv2065), UniProt P9WP87, EC 5.4.99.61
  precorrin-8X + 3 H(+) = hydrogenobyrinate [RHEA:22512]
Step 9 of 10: Hydrogenobyrinate a,c-diamide synthase, gene cobB (Rv2848c), UniProt P9WP97, EC 6.3.5.9
  hydrogenobyrinate + 2 L-glutamine + 2 ATP + 2 H2O = hydrogenobyrinate a,c-diamide + 2 L-glutamate + 2 ADP + 2 phosphate + 2 H(+) [RHEA:12544]
  Cofactors: Mg(2+)
  Function: Catalyzes the ATP-dependent amidation of the two carboxylate groups at positions a and c of hydrogenobyrinate, using either L-glutamine or ammonia as the nitrogen source.
  Evidence for the pathway: by sequence model

Sub-pathway: adenosylcobalamin from cob(II)yrinate a,c-diamide
Step 2 of 7: Corrinoid adenosyltransferase, gene Rv1314c, UniProt P9WP99, EC 2.5.1.17
  2 cob(II)yrinate a,c diamide + reduced [electron-transfer flavoprotein] + 2 ATP = 2 adenosylcob(III)yrinate a,c-diamide + 2 triphosphate + oxidized [electron-transfer flavoprotein] + 3 H(+) [RHEA:11528]
  2 cob(II)alamin + reduced [electron-transfer flavoprotein] + 2 ATP = 2 adenosylcob(III)alamin + 2 triphosphate + oxidized [electron-transfer flavoprotein] + 3 H(+) [RHEA:28671]
  Location: Cytoplasm
Step 7 of 7: Adenosylcobinamide-GDP ribazoletransferase, gene cobS (Rv2208), UniProt P9WP91, EC 2.7.8.26
  alpha-ribazole + adenosylcob(III)inamide-GDP = adenosylcob(III)alamin + GMP + H(+) [RHEA:16049]
  alpha-ribazole 5'-phosphate + adenosylcob(III)inamide-GDP = adenosylcob(III)alamin 5'-phosphate + GMP + H(+) [RHEA:23560]
  Cofactors: Mg(2+)
  Location: Cell membrane; Multi-pass membrane protein
